Relations of Homo sapiens OPTC in Comparative Toxicogenomics Database, through Pathway Commons
Pathway Commons computed the links between genes from records about chemicals. Many just mean that two genes share a chemical or a treatment in the cited papers.

OPTC has its state changed by VEGFA.
OPTC is affected by 17beta-estradiol [PMID 31614463]; CGP 52608 [PMID 28238834]; Resveratrol [PMID 23557933]; benzo[a]pyrene [PMID 27901495]; bis(2-ethylhexyl) phthalate [PMID 31163220]; bisphenol A [PMID 31601247]; cobalt dichloride [PMID 22534113]; dioxygen [PMID 22534113]; disodium selenite [PMID 18175754]; ethylenediaminetetraacetic acid [PMID 22534113]; ethylparaben [PMID 37690743]; propanal [PMID 26079696].
OPTC is in a complex with RORA.